RHEA:32175: type 1 galactoside alpha-(1,2)-fucosyltransferase

Enzyme classification: EC 2.4.1.69, type 1 galactoside alpha-(1,2)-fucosyltransferase
Equation: a beta-D-Gal-(1->3)-beta-D-GlcNAc-(1->3)-beta-D-Gal-(1->4)-beta-D-Glc-(1<->1')-Cer(d18:1(4E)) + GDP-beta-L-fucose = alpha-L-fucosyl-(1->2)- beta-D-galactosyl-(1->3)-N-acetyl-beta-D-glucosaminyl-(1->3)-beta-D-galactosyl-(1->4)-beta-D-glucosyl-(1<->1')-N-acylsphing-4-enine + GDP + H(+)
Left side:
- a beta-D-Gal-(1->3)-beta-D-GlcNAc-(1->3)-beta-D-Gal-(1->4)-beta-D-Glc-(1<->1')-Cer(d18:1(4E)) [β-D-Gal-(1→3)-β-D-GlcNAc-(1→3)-β-D-Gal-(1→4)-β-D-Glc-(1↔1')-Cer]: CHEBI:17292; formula C45H79N2O23R, charge 0; SMILES *C(=O)N[C@@H](CO[C@@H]1O[C@H](CO)[C@@H](O[C@@H]2O[C@H](CO)[C@H](O)[C@H](O[C@@H]3O[C@H](CO)[C@@H](O)[C@H](O[C@@H]4O[C@H](CO)[C@H](O)[C@H](O)[C@H]4O)[C@H]3NC(C)=O)[C@H]2O)[C@H](O)[C@H]1O)[C@H](O)/C=C/CCCCCCCCCCCCC
- GDP-beta-L-fucose [GDP-β-L-fucose(2−)]: CHEBI:57273; formula C16H23N5O15P2, charge -2; SMILES C[C@@H]1O[C@H](OP(=O)([O-])OP(=O)([O-])OC[C@H]2O[C@@H](n3cnc4c(=O)[nH]c(N)nc43)[C@H](O)[C@@H]2O)[C@@H](O)[C@H](O)[C@@H]1O
Right side:
- alpha-L-fucosyl-(1->2)- beta-D-galactosyl-(1->3)-N-acetyl-beta-D-glucosaminyl-(1->3)-beta-D-galactosyl-(1->4)-beta-D-glucosyl-(1<->1')-N-acylsphing-4-enine [α-L-Fuc-(1→2)-β-D-Gal-(1→3)-β-D-GlcNAc-(1→3)-β-D-Gal-(1→4)-β-D-Glc-(1→1')-Cer]: CHEBI:28743; formula C51H89N2O27R, charge 0; SMILES *C(=O)N[C@@H](CO[C@@H]1O[C@H](CO)[C@@H](O[C@@H]2O[C@H](CO)[C@H](O)[C@H](O[C@@H]3O[C@H](CO)[C@@H](O)[C@H](O[C@@H]4O[C@H](CO)[C@H](O)[C@H](O)[C@H]4O[C@@H]4O[C@@H](C)[C@@H](O)[C@@H](O)[C@@H]4O)[C@H]3NC(C)=O)[C@H]2O)[C@H](O)[C@H]1O)[C@H](O)/C=C/CCCCCCCCCCCCC
- GDP [GDP(3−)]: CHEBI:58189; formula C10H12N5O11P2, charge -3; SMILES Nc1nc2c(ncn2[C@@H]2O[C@H](COP(=O)([O-])OP(=O)([O-])[O-])[C@@H](O)[C@H]2O)c(=O)[nH]1
- H(+) [hydron]: CHEBI:15378; formula H, charge 1; SMILES [H+]
Reaction SMILES (left to right): *C(=O)N[C@@H](CO[C@@H]1O[C@H](CO)[C@@H](O[C@@H]2O[C@H](CO)[C@H](O)[C@H](O[C@@H]3O[C@H](CO)[C@@H](O)[C@H](O[C@@H]4O[C@H](CO)[C@H](O)[C@H](O)[C@H]4O)[C@H]3NC(C)=O)[C@H]2O)[C@H](O)[C@H]1O)[C@H](O)/C=C/CCCCCCCCCCCCC.C[C@@H]1O[C@H](OP(=O)([O-])OP(=O)([O-])OC[C@H]2O[C@@H](N3/C=N\C4=C3N=C(N)NC4=O)[C@H](O)[C@@H]2O)[C@@H](O)[C@H](O)[C@@H]1O>>*C(=O)N[C@@H](CO[C@@H]1O[C@H](CO)[C@@H](O[C@@H]2O[C@H](CO)[C@H](O)[C@H](O[C@@H]3O[C@H](CO)[C@@H](O)[C@H](O[C@@H]4O[C@H](CO)[C@H](O)[C@H](O)[C@H]4O[C@@H]4O[C@@H](C)[C@@H](O)[C@@H](O)[C@@H]4O)[C@H]3NC(C)=O)[C@H]2O)[C@H](O)[C@H]1O)[C@H](O)/C=C/CCCCCCCCCCCCC.NC1=NC2=C(N=CN2[C@@H]2O[C@H](COP(=O)([O-])OP(=O)([O-])[O-])[C@@H](O)[C@H]2O)C(=O)N1.[H+]
Status: approved, chemically balanced.
Gene Ontology function: GO:0008107 galactoside 2-alpha-L-fucosyltransferase activity
Cross-references: MetaCyc GALACTOSIDE-2-L-FUCOSYLTRANSFERASE-RXN
Specific form of: Lc4Cer + GDP-beta-L-fucose = alpha-L-fucosyl-(1->2)-beta-D-galactosyl-(1->3)-N-acetyl-beta-D-glucosaminyl-(1->3)-beta-D-galactosyl-(1->4)-beta-D-glucosyl-(1<->1')-ceramide + GDP + H(+) (RHEA:48792)

Enzymes curated in Swiss-Prot (31 proteins, 23 organisms):
- Mus musculus (Mouse): Fut1, Galactoside alpha-(1,2)-fucosyltransferase 1 (O09160; physiological direction left-to-right; experimental; PMID:14967068); Fut2, Galactoside alpha-(1,2)-fucosyltransferase 2 (Q9JL27; physiological direction left-to-right; experimental; PMID:11368156, PMID:14967068)
- Alouatta belzebul (Red-handed howler monkey): FUT1, Galactoside alpha-(1,2)-fucosyltransferase 1 (Q866E1; physiological direction left-to-right; by similarity)
- Alouatta caraya (Black howler monkey): FUT1, Galactoside alpha-(1,2)-fucosyltransferase 1 (Q866E4; physiological direction left-to-right; by similarity)
- Aotus azarae (Azara's night monkey) (Simia azarae): FUT1, Galactoside alpha-(1,2)-fucosyltransferase 1 (Q866E6; physiological direction left-to-right; by similarity)
- Aotus nancymaae (Ma's night monkey): FUT1, Galactoside alpha-(1,2)-fucosyltransferase 1 (Q866E7; physiological direction left-to-right; by similarity)
- Ateles belzebuth (White-bellied spider monkey): FUT1, Galactoside alpha-(1,2)-fucosyltransferase 1 (Q866C7; physiological direction left-to-right; by similarity)
- Bos taurus (Bovine): FUT1, Galactoside alpha-(1,2)-fucosyltransferase 1 (F6Q1T7; physiological direction left-to-right; by similarity); FUT2, Galactoside alpha-(1,2)-fucosyltransferase 2 (Q28113; physiological direction left-to-right; by similarity)
- Gorilla gorilla gorilla (Western lowland gorilla): FUT2, Galactoside alpha-(1,2)-fucosyltransferase 2 (O77486; physiological direction left-to-right; by similarity); FUT1, Galactoside alpha-(1,2)-fucosyltransferase 1 (Q9TUD4; physiological direction left-to-right; by similarity)
- Homo sapiens (Human): FUT1, Galactoside alpha-(1,2)-fucosyltransferase 1 (P19526; physiological direction left-to-right; by similarity); FUT2, Galactoside alpha-(1,2)-fucosyltransferase 2 (Q10981; physiological direction left-to-right; by similarity)
- Hylobates lar (Lar gibbon) (White-handed gibbon): FUT2, Galactoside alpha-(1,2)-fucosyltransferase 2 (Q9TTC7; physiological direction left-to-right; by similarity)
- Lagothrix lagotricha (Brown woolly monkey) (Humboldt's woolly monkey): FUT1, Galactoside alpha-(1,2)-fucosyltransferase 1 (Q866C9; physiological direction left-to-right; by similarity)
- Leontocebus fuscicollis (Brown-mantled tamarin) (Saguinus fuscicollis): FUT1, Galactoside alpha-(1,2)-fucosyltransferase 1 (Q866D2; physiological direction left-to-right; by similarity)
- Leontopithecus chrysomelas (Golden-headed lion tamarin) (Midas chrysomelas): FUT1, Galactoside alpha-(1,2)-fucosyltransferase 1 (Q866D6; physiological direction left-to-right; by similarity)
- Mico humeralifer (Black and white tassel-ear marmoset) (Callithrix humeralifera): FUT1, Galactoside alpha-(1,2)-fucosyltransferase 1 (Q866D9; physiological direction left-to-right; by similarity)
- Oryctolagus cuniculus (Rabbit): FUT1, Galactoside alpha-(1,2)-fucosyltransferase 1 (Q10979; physiological direction left-to-right; by similarity); FUT2, Galactoside alpha-(1,2)-fucosyltransferase 2 (Q10983; physiological direction left-to-right; by similarity)
- Pan troglodytes (Chimpanzee): FUT2, Galactoside alpha-(1,2)-fucosyltransferase 2 (O77485; physiological direction left-to-right; by similarity); FUT1, Galactoside alpha-(1,2)-fucosyltransferase 1 (Q9TUD6; physiological direction left-to-right; by similarity)
- Plecturocebus brunneus (Brown titi monkey) (Callicebus brunneus): FUT1, Galactoside alpha-(1,2)-fucosyltransferase 1 (Q866C5; physiological direction left-to-right; by similarity)
- Pongo pygmaeus (Bornean orangutan): FUT2, Galactoside alpha-(1,2)-fucosyltransferase 2 (O77487; physiological direction left-to-right; by similarity)
- Rattus norvegicus (Rat): Fut1, Galactoside alpha-(1,2)-fucosyltransferase 1 (Q10980; physiological direction left-to-right; by similarity); Fut2, Galactoside alpha-(1,2)-fucosyltransferase 2 (Q10984; physiological direction left-to-right; by similarity)
- Saimiri boliviensis boliviensis (Bolivian squirrel monkey): FUT1, Galactoside alpha-(1,2)-fucosyltransferase 1 (Q866F0; physiological direction left-to-right; by similarity)
- Saimiri sciureus (Common squirrel monkey): FUT1, Galactoside alpha-(1,2)-fucosyltransferase 1 (Q866F1; physiological direction left-to-right; by similarity)
- Sapajus apella (Brown-capped capuchin) (Cebus apella): FUT1, Galactoside alpha-(1,2)-fucosyltransferase 1 (Q866E8; physiological direction left-to-right; by similarity)
- Sus scrofa (Pig): FUT2, Galactoside alpha-(1,2)-fucosyltransferase 2 (Q10982; physiological direction left-to-right; by similarity); FUT1, Galactoside alpha-(1,2)-fucosyltransferase 1 (Q29043; physiological direction left-to-right; by similarity)

Literature: PMID:6246105, PMID:7372640, PMID:11368156, PMID:14967068
